Equation: [4)-beta-D-GlcA-(1->4)-2-O-Ac-beta-D-GlcA-(1->4)-beta-D-Glc-(1->4)-[3-O-(CH3CH(OH)CH2C(O))-(R)-4,6-CH3(COO(-))C-beta-D-Gal-(1->3)-beta-D-Glc-(1->4)-beta-D-Glc-(1->4)-beta-D-Glc-(1->6)]-2-O-Ac-alpha-DGlc-(1->](n) + n phosphoenolpyruvate = [4)-beta-D-GlcA-(1->4)-2-O-Ac-beta-D-GlcA-(1->4)-beta-D-Glc-(1->4)-[3-O-(CH3CH(OH)CH2C(O))-(R)-4,6-CH3(COO(-))C-beta-D-Gal-(1->3)-(S)-4,6-CH3(COO(-))C-beta-D-Glc-(1->4)-beta-D-Glc-(1->4)-beta-D-Glc-(1->6)]-2-O-Ac-alpha-DGlc-(1->](n) + n phosphate
Left side:
- [4)-beta-D-GlcA-(1->4)-2-O-Ac-beta-D-GlcA-(1->4)-beta-D-Glc-(1->4)-[3-O-(CH3CH(OH)CH2C(O))-(R)-4,6-CH3(COO(-))C-beta-D-Gal-(1->3)-beta-D-Glc-(1->4)-beta-D-Glc-(1->4)-beta-D-Glc-(1->6)]-2-O-Ac-alpha-DGlc-(1->](n): POLYMER:14004; formula H2O(C59H85O48)n, charge (0)(-3)n; polymer of CHEBI:138369
- n x phosphoenolpyruvate [phosphonatoenolpyruvate]: CHEBI:58702; formula C3H2O6P, charge -3; SMILES C=C(OP(=O)([O-])[O-])C(=O)[O-]
Right side:
- [4)-beta-D-GlcA-(1->4)-2-O-Ac-beta-D-GlcA-(1->4)-beta-D-Glc-(1->4)-[3-O-(CH3CH(OH)CH2C(O))-(R)-4,6-CH3(COO(-))C-beta-D-Gal-(1->3)-(S)-4,6-CH3(COO(-))C-beta-D-Glc-(1->4)-beta-D-Glc-(1->4)-beta-D-Glc-(1->6)]-2-O-Ac-alpha-DGlc-(1->](n): POLYMER:13379; formula H2O(C62H86O50)n, charge (0)(-4)n; polymer of CHEBI:63679
- n x phosphate [hydrogenphosphate]: CHEBI:43474; formula HO4P, charge -2; SMILES O=P([O-])([O-])O
Status: approved, chemically balanced.

Enzymes curated in Swiss-Prot (1 proteins, 1 organisms):
- Rhizobium leguminosarum bv. viciae: pssM (Q9FCP2; experimental; PMID:20233262)

Literature: PMID:20233262

Enzyme classification: EC 2.5.1.98, Rhizobium leguminosarum exopolysaccharide glucosyl ketal-pyruvate-transferase
Cross-references: MetaCyc RXN-12809
Comment: Only the polymer with acetyl groups attached to the 2-OH groups is shown. Acetyl groups can also be attached to the 3-OH groups.
Rhea entry RHEA:32087.
